WDR4 (Homo sapiens): relations recorded in HumanCyc
These relations were computed from reaction records, so a cited paper may support only one of the underlying steps.

WDR4 catalyses a step that follows the step catalysed by MAT1A [PMID 9175157]; MAT2A [PMID 9175157]; MAT2B [PMID 9175157].
WDR4 catalyses a step that precedes the step catalysed by AHCY [PMID 18769049]; AHCYL1; AHCYL2.
WDR4 controls consumption of S-adenosyl-L-methionine zwitterion [PMID 12403464, 15861136].
WDR4 controls production of S-adenosyl-L-homocysteine zwitterion [PMID 12403464, 15861136].